MNXR203653: 3-demethoxyubiquinone 3-hydroxylase (NADH)

Reaction: NADH (MNXM10) + O2 (MNXM735438) + 2-methoxy-5-methyl-6-all-trans-decaprenyl-1,4-benzoquinone (MNXM9803) = 3-demethylubiquinone-10 (MNXM741775) + NAD(+) (MNXM8) + H2O (WATER)
Mass and charge balanced.
Compounds:
- NADH (MNXM10; chebi:57945), C21H27N7O14P2, charge -2, SMILES NC(=O)C1=CN([C@@H]2O[C@H](COP(=O)([O-])OP(=O)([O-])OC[C@H]3O[C@@H](N4C=NC5=C4N=CN=C5N)[C@H](O)[C@@H]3O)[C@@H](O)[C@H]2O)C=CC1
- O2 (MNXM735438; chebi:15379), O2, charge 0, SMILES O=O
- 2-methoxy-5-methyl-6-all-trans-decaprenyl-1,4-benzoquinone (MNXM9803; chebi:50772), C58H88O3, charge 0, SMILES COC1=CC(=O)C(C)=C(C/C=C(\C)CC/C=C(\C)CC/C=C(\C)CC/C=C(\C)CC/C=C(\C)CC/C=C(\C)CC/C=C(\C)CC/C=C(\C)CC/C=C(\C)CCC=C(C)C)C1=O
- 3-demethylubiquinone-10 (MNXM741775; chebi:231824), C58H87O4, charge -1, SMILES COC1=C([O-])C(=O)C(C)=C(C/C=C(\C)CC/C=C(\C)CC/C=C(\C)CC/C=C(\C)CC/C=C(\C)CC/C=C(\C)CC/C=C(\C)CC/C=C(\C)CC/C=C(\C)CCC=C(C)C)C1=O
- NAD(+) (MNXM8; chebi:57540), C21H26N7O14P2, charge -1, SMILES NC(=O)C1=CC=C[N+]([C@@H]2O[C@H](COP(=O)([O-])OP(=O)([O-])OC[C@H]3O[C@@H](N4C=NC5=C4N=CN=C5N)[C@H](O)[C@@H]3O)[C@@H](O)[C@H]2O)=C1
- H2O (WATER; mnx:WATER), H2O, charge 0, SMILES [H]O[H]
EC numbers: 1.14.13.253 (3-demethoxyubiquinone 3-hydroxylase (NADH))

The same reaction in each source database:
- Rhea 82859: 2-methoxy-5-methyl-6-all-trans-decaprenyl-1,4-benzoquinone + NADH + O2 = 3-demethylubiquinone-10 + NAD(+) + H2O
